Pathway figure: New preclinical models for angioimmunoblastic T-cell lymphoma: filling the GAP
Paper: New preclinical models for angioimmunoblastic T-cell lymphoma: filling the GAP. Rana Mhaidly, et al. Oncogenesis. 2020 Aug;9(8):73. PMC7427806, F4
Automatic matches of the figure's words to Homo sapiens gene names (unchecked): TET2, RHOA, CD4, ICOS

Caption: A schematic representation of the signaling pathways upregulated in the Tfh lymphoma cells is shown. a AITL-like mouse model based on adaptive transfer of Tet2 invalidated mature CD4 T cells transduced with a retroviral vector expression RhoAG17V (ref. ). b AITL-like mouse model based on transplantation of the BM of Tet2 KO mice, transduced with a retroviral vector coding for mutated RhoAG17V (ref. ). c AITL-like mouse model based on transgenic mice, in which Tet2 is invalidated in the whole hematopoietic system while RhoAG17V under the control of a CD4-specific promoter is exclusively expressed in CD4 T cells. The therapeutic agents (Everiolimus and Duvelisib) interfering with the PI3K-AKT-mTORc1 pathway are indicated.
